Neopinone (cpd03682) in ModelSEED biochemistry

formula C18H20NO3, charge 1, mass 297.0; SMILES COc1ccc2c3c1O[C@H]1C(=O)CC=C4[C@@H](C2)[NH+](C)CC[C@]431; InChIKey LJVKMVSYTWPNGA-UUWFMWQGSA-O

Synonyms: 3-methoxy-17-methyl-6-oxo-8,14-didehydro-4,5alpha-epoxymorphinan-17-ium

KEGG C06172; MetaCyc CPD-7712; ChEBI 59950

Formed in:
- Codeinone <=> Neopinone (rxn03474)
- O2 + 2-Oxoglutarate + Thebaine => CO2 + Succinate + Formaldehyde + Neopinone (rxn39484, EC 1.14.11.31)
Consumed in:
- Neopinone <=> Thebaine (rxn03475, EC 1.14.11.31)